hsa-miR-501-3p
Homo sapiens, DIANA-TarBase

Experimentally supported targets (143):
- ADCY7 (adenylate cyclase 7)
- AFF4 (ALF transcription elongation factor 4)
- AKAP11 (A-kinase anchoring protein 11)
- ANKFY1 (ankyrin repeat and FYVE domain containing 1)
- ANKRD13A (ankyrin repeat domain 13A)
- ANP32E (acidic nuclear phosphoprotein 32 family member E)
- AP3S1 (adaptor related protein complex 3 subunit sigma 1)
- ARL4C (ARF like GTPase 4C)
- ARL8B (ARF like GTPase 8B)
- ASF1A (anti-silencing function 1A histone chaperone)
- ATF2 (activating transcription factor 2)
- ATF7IP2 (activating transcription factor 7 interacting protein 2)
- ATP7B (ATPase copper transporting beta)
- AZI2 (5-azacytidine induced 2)
- BCL2 (BCL2 apoptosis regulator)
- BNIP3 (BCL2 interacting protein 3)
- BTBD7 (BTB domain containing 7)
- BTF3L4 (basic transcription factor 3 like 4)
- CARM1 (coactivator associated arginine methyltransferase 1)
- CCDC47 (coiled-coil domain containing 47)
- CDC14B (cell division cycle 14B)
- CDC37 (cell division cycle 37, HSP90 cochaperone)
- CDK9 (cyclin dependent kinase 9)
- CERS6 (ceramide synthase 6)
- CHD6 (chromodomain helicase DNA binding protein 6)
- CLNS1A (chloride nucleotide-sensitive channel 1A)
- CNOT9 (CCR4-NOT transcription complex subunit 9)
- COQ10B (coenzyme Q10B)
- CREBZF (CREB/ATF bZIP transcription factor)
- CSK (C-terminal Src kinase)
- CTBP1 (C-terminal binding protein 1)
- CTNND1 (catenin delta 1)
- CYP2U1 (cytochrome P450 family 2 subfamily U member 1)
- DAPP1 (dual adaptor of phosphotyrosine and 3-phosphoinositides 1)
- DCP2 (decapping mRNA 2)
- DDX3X (DEAD-box helicase 3 X-linked)
- DHX40 (DEAH-box helicase 40)
- DIAPH1 (diaphanous related formin 1)
- DMXL2 (Dmx like 2)
- DOCK8 (dedicator of cytokinesis 8)
- DPH6 (diphthamine biosynthesis 6)
- DSE (dermatan sulfate epimerase)
- DUSP4 (dual specificity phosphatase 4)
- ELMO1 (engulfment and cell motility 1)
- ELP2 (elongator acetyltransferase complex subunit 2)
- ERO1B (endoplasmic reticulum oxidoreductase 1 beta)
- EZH1 (enhancer of zeste 1 polycomb repressive complex 2 subunit)
- FAM217B (family with sequence similarity 217 member B)
- FAM219B (family with sequence similarity 219 member B)
- FOXO1 (forkhead box O1)
- FSAF1 (40S small subunit processome assembly factor 1)
- GJC1 (gap junction protein gamma 1)
- GOPC (golgi associated PDZ and coiled-coil motif containing)
- GOT1 (glutamic-oxaloacetic transaminase 1)
- GSK3B (glycogen synthase kinase 3 beta)
- GTF2E1 (general transcription factor IIE subunit 1)
- HDGFL3 (HDGF like 3)
- HMGCS1 (3-hydroxy-3-methylglutaryl-CoA synthase 1)
- IQSEC1 (IQ motif and Sec7 domain ArfGEF 1)
- KDSR (3-ketodihydrosphingosine reductase)
- KIF21A (kinesin family member 21A)
- LATS1 (large tumor suppressor kinase 1)
- LCOR (ligand dependent nuclear receptor corepressor)
- LIG4 (DNA ligase 4)
- LMNB2 (lamin B2)
- LPP (LIM domain containing preferred translocation partner in lipoma)
- LRRC59 (leucine rich repeat containing 59)
- MAGED2 (MAGE family member D2)
- MARCKS (myristoylated alanine rich protein kinase C substrate)
- MBP (myelin basic protein)
- MICB (MHC class I polypeptide-related sequence B)
- MORC3 (MORC family CW-type zinc finger 3)
- MTPN (myotrophin)
- MTR (5-methyltetrahydrofolate-homocysteine methyltransferase)
- NOTCH3 (notch receptor 3)
- NRBF2 (nuclear receptor binding factor 2)
- NUP58 (nucleoporin 58)
- OGA (O-GlcNAcase)
- OPN3 (opsin 3)
- OSER1 (oxidative stress responsive serine rich 1)
- PACS1 (phosphofurin acidic cluster sorting protein 1)
- PANK3 (pantothenate kinase 3)
- PCGF3 (polycomb group ring finger 3)
- PCNX4 (pecanex 4)
- PCSK6 (proprotein convertase subtilisin/kexin type 6)
- PDP2 (pyruvate dehydrogenase phosphatase catalytic subunit 2)
- PEF1 (penta-EF-hand domain containing 1)
- PPP1R15B (protein phosphatase 1 regulatory subunit 15B)
- PRKX (protein kinase cAMP-dependent X-linked catalytic subunit)
- PSMB4 (proteasome 20S subunit beta 4)
- PTP4A1 (protein tyrosine phosphatase 4A1)
- PTPN12 (protein tyrosine phosphatase non-receptor type 12)
- PTPRK (protein tyrosine phosphatase receptor type K)
- RAB11FIP3 (RAB11 family interacting protein 3)
- RAD23B (RAD23 nucleotide excision repair protein B)
- RAPGEF2 (Rap guanine nucleotide exchange factor 2)
- RCC2 (regulator of chromosome condensation 2)
- RCOR1 (REST corepressor 1)
- RO60 (Ro60, Y RNA binding protein)
- RPS4Y1 (ribosomal protein S4 Y-linked 1)
- RSBN1L (round spermatid basic protein 1 like)
- RYBP (RING1 and YY1 binding protein)
- SACS (sacsin molecular chaperone)
- SAMSN1 (SAM domain, SH3 domain and nuclear localization signals 1)
- SCRIB (scribble planar cell polarity protein)
- SEC11C (SEC11 homolog C, signal peptidase complex subunit)
- SEC24A (SEC24 homolog A, COPII component)
- SEPSECS (Sep (O-phosphoserine) tRNA:Sec (selenocysteine) tRNA synthase)
- SH3PXD2A (SH3 and PX domains 2A)
- SLC38A1 (solute carrier family 38 member 1)
- SLC7A1 (solute carrier family 7 member 1)
- SMIM17 (small integral membrane protein 17)
- SSR3 (signal sequence receptor subunit 3)
- SSX2IP (SSX family member 2 interacting protein)
- STK26 (serine/threonine kinase 26)
- STK38 (serine/threonine kinase 38)
- SUB1 (SUB1 regulator of transcription)
- SUDS3 (SIN3A corepressor complex component SDS3)
- TAOK3 (TAO kinase 3)
- TBL1XR1 (TBL1X/Y related 1)
- TDP2 (tyrosyl-DNA phosphodiesterase 2)
- TET3 (tet methylcytosine dioxygenase 3)
- TFCP2L1 (transcription factor CP2 like 1)
- TNFRSF10A (TNF receptor superfamily member 10a)
- TP53INP1 (tumor protein p53 inducible nuclear protein 1)
- TRIM44 (TRIM family member 44)
- TRPS1 (transcriptional repressor GATA binding 1)
- UBL3 (ubiquitin like 3)
- UNC50 (unc-50 inner nuclear membrane RNA binding protein)
- USP14 (ubiquitin specific peptidase 14)
- UTP14C (UTP14C small subunit processome component)
- XRCC1 (X-ray repair cross complementing 1)
- XXbac-BPG32J3.20
- YPEL2 (yippee like 2)
- ZBTB11 (zinc finger and BTB domain containing 11)
- ZBTB18 (zinc finger and BTB domain containing 18)
- ZC3H12C (zinc finger CCCH-type containing 12C)
- ZDHHC4 (zDHHC palmitoyltransferase 4)
- ZFP91 (ZFP91 zinc finger protein, atypical E3 ubiquitin ligase)
- ZMAT2 (zinc finger matrin-type 2)
- ZMYM2 (zinc finger MYM-type containing 2)
- ZNF714 (zinc finger protein 714)
- ZNF827 (zinc finger protein 827)
